Ligand: CD36
Organism: Homo sapiens
Protein name: Platelet glycoprotein 4

Receptors in cell-cell communication lists:
1. TLR4 (Toll-like receptor 4): listed by LRdb, OmniPath ligrecextra; PMID 20037584
2. TLR6 (Toll-like receptor 6): listed by LRdb, OmniPath ligrecextra; PMID 20037584